Organism: Bos taurus
Type: enzyme
General function: Involved in nucleic acid binding

## Associated metabolites
trans-Aconitic acid

Protein: THAP7 protein (gene THAP7, UniProt A4IFT9, BMDBP01721)